Organism: Bacillus cereus (strain Q1)

Member: S-adenosylmethionine:tRNA ribosyltransferase-isomerase, gene queA (BCQ_4204), UniProt B9IYZ2, EC 2.4.99.17
  7-aminomethyl-7-carbaguanosine(34) in tRNA + S-adenosyl-L-methionine = epoxyqueuosine(34) in tRNA + adenine + L-methionine + 2 H(+) [RHEA:32155]
  Location: Cytoplasm
  Evidence for the pathway: by sequence model
Member: NADPH-dependent 7-cyano-7-deazaguanine reductase, gene queF (BCQ_1416), UniProt B9IUT3, EC 1.7.1.13
  7-aminomethyl-7-carbaguanine + 2 NADP(+) = 7-cyano-7-carbaguanine + 2 NADPH + 3 H(+) [RHEA:13409]
  Location: Cytoplasm
  Evidence for the pathway: by sequence model
Member: Queuine tRNA-ribosyltransferase, gene tgt (BCQ_4203), UniProt B9IYZ1, EC 2.4.2.29
  7-aminomethyl-7-carbaguanine + guanosine(34) in tRNA = 7-aminomethyl-7-carbaguanosine(34) in tRNA + guanine [RHEA:24104]
  Cofactors: Zn(2+)
  Evidence for the pathway: by sequence model

Pathway: tRNA-queuosine biosynthesis (trna modification) in Bacillus cereus (strain Q1).
